10,13-epoxy-11-methyl-octadecadienoate biosynthesis (MetaCyc pathway)

2 reactions in ModelSEED biochemistry, ordered through shared intermediates.

1. S-Adenosyl-L-methionine + Vaccenoyl-Lipid <=> S-Adenosyl-homocysteine + H+ + E-11-methyl-12-octadec-12-enoate-lipid
  unnamed reaction, rxn45622
2. O2 + Acceptor + E-11-methyl-12-octadec-12-enoate-lipid <=> H2O + Donor-H2 + epoxy-11-methyl-octadecadienoate-lipid
  unnamed reaction, rxn44891

Classes: Unsaturated Fatty Acid Biosynthesis; Fatty Acid Biosynthesis; Fatty Acid and Lipid Biosynthesis